Reaction: H2O + Guanosine bisphosphate <-> Phosphate + GMP (SABIO-RK)
MetaNetX Reaction: MNXR172184

Chromobacterium violaceum: 3',5'-nucleoside bisphosphate phosphatase (EC 3.1.3.97), CV_1693 (Q7NXD4). Source: Prospecting for unannotated enzymes: discovery of a 3',5'-nucleotide bisphosphate phosphatase within the amidohydrolase superfamily (PMID 24401123).
  - Guanosine bisphosphate + H2O => Phosphate + GMP; pH 7.5, 30 °C; kcat/Km(Guanosine bisphosphate) 7.1e+05 ± 8e+04 M^-1 s^-1, Km(Guanosine bisphosphate) 1.73e-05 ± 2e-06 M, kcat 12.3 ± 0.4 s^-1